Automatic matches of the figure's words to Homo sapiens gene names (unchecked): PCK2, DAOA, HK1, HK2, GPI, PFKP, ENO2, ALDOA, GAPDH, CPT1A, HMGCS1, CPT1C, PFKFB3, PGK1, SLC2A1, PGAM1, ENO1, PKM, SLC2A3, ACADVL, HADHA, ACAA2, HADHB, SLC16A1, HMGCL

Caption: Analysis of transcription changes in Oxidative Phosphorylation related genes in GBM cells following MCFA treatment: A Schematic of oxidative phosphorylation, showing electron transfer from NADH and FADH22 through the respiratory complexes and the associated proton pumping at complexes I, III, and IV. The resulting proton motive force across the inner mitochondrial membrane drives ATP synthesis. B Heatmaps of significant changes in gene expression in oxidative phosphorylation genes following treatment with decanoic acid(150 μM), octanoic acid (150 μM) or DA:OA (120:30 μM decanoic: octanoic acid), from 3 independent samples (n = 3), showing genes with significant alteration of expression in at least one of the treatment conditions where expression changes are represented as log2(fold change), where a value of 1 corresponds to a doubling of expression and − 1 corresponds to a halving. C Genes involved in oxidative phosphorylation that were significantly up or downregulated were compared between each treatment condition, with gene expression change in represented in log2(fold change). D Schematic of the pentose phosphate pathway (PPP), glucose is metabolised to produce energy by formation of NADPH. E Genes involved in PPP and F relating to mTOR, insulin and adenosine signalling. Figure C, E and F represent the difference in gene expression between the control and treated conditions for each individual gene
Paper: Metabolic targeting of pantothenate by medium chain fats in glioblastoma cells. Erwann Pain, et al. BMC Cancer. 2026;26(NA). PMC13181877, F2
Pathway figure: Metabolic targeting of pantothenate by medium chain fats in glioblastoma cells
